# 6-phosphofructokinase, muscle type (PFKM, UniProt P08237)

Organism: Homo sapiens
Cofactors: Magnesium
EC: 2.7.1.11

## Function
Catalyzes the third step of glycolysis, the phosphorylation of fructose-6-phosphate (F6P) by ATP to generate fructose-1,6-bisphosphate (FBP) and ADP.

## Reactions catalysed
Fructose 6-phosphate + Adenosine triphosphate => Fructose 1,6-bisphosphate + Adenosine diphosphate